Pathway: sterol biosynthesis
Organism: Aspergillus nomiae NRRL (strain ATCC 15546 / NRRL 13137 / CBS 260.88 / M93)

Class: Steroid biosynthesis

Member: Sterol 14-alpha demethylase rstn2, gene rstn2, UniProt A0A0L1JEW4, EC 1.14.14.154
  a 14alpha-methyl steroid + 3 reduced [NADPH--hemoprotein reductase] + 3 O2 => a Delta(14) steroid + formate + 3 oxidized [NADPH--hemoprotein reductase] + 4 H2O + 4 H(+) [RHEA:54028]
  a 14alpha-methyl steroid + reduced [NADPH--hemoprotein reductase] + O2 => a 14alpha-hydroxymethyl steroid + oxidized [NADPH--hemoprotein reductase] + H2O + H(+) [RHEA:68060]
  a 14alpha-hydroxymethyl steroid + reduced [NADPH--hemoprotein reductase] + O2 => a 14alpha-formyl steroid + oxidized [NADPH--hemoprotein reductase] + 2 H2O + H(+) [RHEA:68064]
  a 14alpha-formyl steroid + reduced [NADPH--hemoprotein reductase] + O2 => a Delta(14) steroid + formate + oxidized [NADPH--hemoprotein reductase] + H2O + 2 H(+) [RHEA:68068]
  lanosterol + 3 reduced [NADPH--hemoprotein reductase] + 3 O2 => 4,4-dimethyl-5alpha-cholesta-8,14,24-trien-3beta-ol + formate + 3 oxidized [NADPH--hemoprotein reductase] + 4 H2O + 4 H(+) [RHEA:25286]
  lanosterol + reduced [NADPH--hemoprotein reductase] + O2 => 32-hydroxylanosterol + oxidized [NADPH--hemoprotein reductase] + H2O + H(+) [RHEA:75103]
  32-hydroxylanosterol + reduced [NADPH--hemoprotein reductase] + O2 => 32-oxolanosterol + oxidized [NADPH--hemoprotein reductase] + 2 H2O + H(+) [RHEA:75107]
  32-oxolanosterol + reduced [NADPH--hemoprotein reductase] + O2 => 4,4-dimethyl-5alpha-cholesta-8,14,24-trien-3beta-ol + formate + oxidized [NADPH--hemoprotein reductase] + H2O + 2 H(+) [RHEA:75111]
  eburicol + 3 reduced [NADPH--hemoprotein reductase] + 3 O2 => 14-demethyleburicol + formate + 3 oxidized [NADPH--hemoprotein reductase] + 4 H2O + 4 H(+) [RHEA:75439]
  eburicol + reduced [NADPH--hemoprotein reductase] + O2 => 32-hydroxyeburicol + oxidized [NADPH--hemoprotein reductase] + H2O + H(+) [RHEA:75427]
  32-hydroxyeburicol + reduced [NADPH--hemoprotein reductase] + O2 => 32-oxoeburicol + oxidized [NADPH--hemoprotein reductase] + 2 H2O + H(+) [RHEA:75431]
  32-oxoeburicol + reduced [NADPH--hemoprotein reductase] + O2 => 14-demethyleburicol + formate + oxidized [NADPH--hemoprotein reductase] + H2O + 2 H(+) [RHEA:75435]
  Cofactors: heme
  Location: Membrane; Single-pass membrane protein
  Evidence for the pathway: by similarity
